Reaction: diphosphate + C00286_biomass = dGTP
Not balanced or not checked.

The same reaction in each source database:
- ModelSEED: dGTP = PPi + C00286_biomass

Names: Bc32

Source identifiers: ModelSEED rxn31633
MetaNetX MNXR179948
